RHEA:22912: valine--pyruvate transaminase

Enzyme classification: EC 2.6.1.66, valine--pyruvate transaminase
Equation: L-valine + pyruvate = 3-methyl-2-oxobutanoate + L-alanine
Left side:
- L-valine [L-valine zwitterion]: CHEBI:57762; formula C5H11NO2, charge 0; SMILES CC(C)[C@H]([NH3+])C(=O)[O-]
- pyruvate: CHEBI:15361; formula C3H3O3, charge -1; SMILES CC(=O)C(=O)[O-]
Right side:
- 3-methyl-2-oxobutanoate: CHEBI:11851; formula C5H7O3, charge -1; SMILES CC(C)C(=O)C(=O)[O-]
- L-alanine [L-alanine zwitterion]: CHEBI:57972; formula C3H7NO2, charge 0; SMILES C[C@H]([NH3+])C(=O)[O-]
Reaction SMILES (left to right): CC(C)[C@H]([NH3+])C(=O)[O-].CC(=O)C(=O)[O-]>>CC(C)C(=O)C(=O)[O-].C[C@H]([NH3+])C(=O)[O-]
Status: approved, chemically balanced.
Gene Ontology function: GO:0009042 L-valine:pyruvate transaminase activity
Cross-references: KEGG R01215; EcoCyc VALINE-PYRUVATE-AMINOTRANSFER-RXN; MetaCyc VALINE-PYRUVATE-AMINOTRANSFER-RXN
Specific form of: a 2-oxocarboxylate + L-alanine = an L-alpha-amino acid + pyruvate (RHEA:19953)

Enzymes curated in Swiss-Prot (2 proteins, 2 organisms):
- Mycobacterium tuberculosis (strain ATCC 25618 / H37Rv): aspB, Valine--pyruvate aminotransferase (P96847; experimental; PMID:32327655)
- Escherichia coli (strain K12): avtA, Valine--pyruvate aminotransferase (P09053)

Literature: PMID:38593075, PMID:396446, PMID:32327655
